Organism: Homo sapiens
Category: Metabolite Pathway / Drug Action

Compounds and other labels in the diagram
Sulfate

Pathway: Zinc sulfate Drug Metabolism Action Pathway (SMP0144421, PW146089)